RHEA:21248: RNA-directed RNA polymerase (part 6 of 13)

Enzyme classification: EC 2.7.7.48, RNA-directed RNA polymerase; EC 2.7.7.6, DNA-directed RNA polymerase
Equation: RNA(n) + a ribonucleoside 5'-triphosphate = RNA(n+1) + diphosphate
Participants:
- RNA(n): POLYMER:14527; formula H2O(C5H7O6PR)n, charge (0)(-1)n; polymer of CHEBI:140395
- a ribonucleoside 5'-triphosphate [nucleoside 5'-triphoshate(4−)]: CHEBI:61557; formula C5H8O13P3R, charge -4; SMILES *[C@@H]1O[C@H](COP(=O)([O-])OP(=O)([O-])OP(=O)([O-])[O-])[C@@H](O)[C@H]1O
- RNA(n+1): POLYMER:17342; formula H2O(C5H7O6PR)n+1, charge (0)(-1)n+1; polymer of CHEBI:140395
- diphosphate [diphosphate(3−)]: CHEBI:33019; formula HO7P2, charge -3; SMILES O=P([O-])([O-])OP(=O)([O-])O
Status: approved, chemically balanced.
Gene Ontology function: GO:0034062 5'-3' RNA polymerase activity
Cross-references: EcoCyc DNA-DIRECTED-RNA-POLYMERASE-RXN; MetaCyc DNA-DIRECTED-RNA-POLYMERASE-RXN; MetaCyc RNA-DIRECTED-RNA-POLYMERASE-RXN; KEGG R00444

- Hepatitis C virus genotype 3a (isolate NZL1) (HCV): Genome polyprotein (Q81258; by sequence model)
- Hepatitis C virus genotype 3a (isolate k3a) (HCV): Genome polyprotein (Q81495; by sequence model)
- Hepatitis C virus genotype 3b (isolate Tr-Kj) (HCV): Genome polyprotein (Q81487; by sequence model)
- Hepatitis C virus genotype 3k (isolate JK049) (HCV): Genome polyprotein (Q68801; by sequence model)
- Hepatitis C virus genotype 4a (isolate ED43) (HCV): Genome polyprotein (O39929; by sequence model)
- Hepatitis C virus genotype 5a (isolate EUH1480) (HCV): Genome polyprotein (O39928; by sequence model)
- Hepatitis C virus genotype 5a (isolate SA13) (HCV): Genome polyprotein (O91936; by sequence model)
- Hepatitis C virus genotype 6a (isolate 6a33) (HCV): Genome polyprotein (Q5I2N3; by sequence model)
- Hepatitis C virus genotype 6a (isolate EUHK2) (HCV): Genome polyprotein (O39927; by sequence model)
- Hepatitis C virus genotype 6b (isolate Th580) (HCV): Genome polyprotein (O92529; by sequence model)
- Hepatitis C virus genotype 6d (isolate VN235) (HCV): Genome polyprotein (O92530; by sequence model)
- Hepatitis C virus genotype 6g (isolate JK046) (HCV): Genome polyprotein (Q68798; by sequence model)
- Hepatitis C virus genotype 6h (isolate VN004) (HCV): Genome polyprotein (O92532; by sequence model)
- Hepatitis C virus genotype 6k (isolate VN405) (HCV): Genome polyprotein (O92531; by sequence model)
- Hepatitis C virus genotype 7a (isolate QC69) (HCV): Genome polyprotein (A8QPD9; by sequence model)
- Hepatitis E virus genotype 1 (isolate Human/Burma) (HEV-1): ORF1, Non-structural polyprotein pORF1 (P29324; by sequence model)
- Hepatitis E virus genotype 1 (isolate Human/China/HeBei/1987) (HEV): ORF1, Non-structural polyprotein pORF1 (Q81862; by sequence model)
- Hepatitis E virus genotype 1 (isolate Human/India/Hyderabad) (HEV-1): ORF1, Non-structural polyprotein pORF1 (Q9WC28; by sequence model)
- Hepatitis E virus genotype 1 (isolate Human/Myanmar/HEVNE8L) (HEV-1): ORF1, Non-structural polyprotein pORF1 (Q04610; by sequence model)
- Hepatitis E virus genotype 1 (isolate Human/Pakistan/Sar-55) (HEV-1): ORF1, Non-structural polyprotein pORF1 (P33424; by sequence model)
- Hepatitis E virus genotype 2 (isolate Human/Mexico) (HEV-2): ORF1, Non-structural polyprotein pORF1 (Q03495; by sequence model)
- Hepatitis E virus genotype 3 (isolate Human/United States/US2) (HEV-3): ORF1, Non-structural polyprotein pORF1 (Q9YLR1; by sequence model)
- Hepatitis E virus genotype 3 (isolate Swine/United States/swUS1) (HEV-3) (Hepatitis E virus genotype 3 (isolate Swine/United States/Meng)): ORF1, Non-structural polyprotein pORF1 (Q6J8G2; by sequence model)
- Hepatitis E virus genotype 4 (isolate Human/China/T1) (HEV-4) (Hepatitis E virus genotype 4 (isolate Human/China/Ct1)): ORF1, Non-structural polyprotein pORF1 (Q9IVZ9; by sequence model)
- Hepatitis GB virus B (GBV-B) (GB virus B): Genome polyprotein (Q69422; by sequence model)
- Herminiimonas arsenicoxydans: rpoZ, DNA-directed RNA polymerase subunit omega (A4G6Y1; by sequence model); rpoA, DNA-directed RNA polymerase subunit alpha (A4G9R3; by sequence model); rpoC, DNA-directed RNA polymerase subunit beta' (A4G9U4; by sequence model); rpoB, DNA-directed RNA polymerase subunit beta (A4G9U5; by sequence model)
- Herpetosiphon aurantiacus (strain ATCC 23779 / DSM 785 / 114-95): rpoA, DNA-directed RNA polymerase subunit alpha (A9B437; by sequence model); rpoC, DNA-directed RNA polymerase subunit beta' (A9B6J1; by sequence model); rpoB, DNA-directed RNA polymerase subunit beta (A9B6J3; by sequence model)
- Heteranthelium piliferum (Elymus pilifer): rpoA, DNA-directed RNA polymerase subunit alpha (P92389; by sequence model)
- Heterosigma akashiwo (Chromophytic alga) (Heterosigma carterae): rpoB, DNA-directed RNA polymerase subunit beta (P36440; by sequence model); rpoC1, DNA-directed RNA polymerase subunit beta' (P36441)
- Hirame rhabdovirus (strain Korea/CA 9703/1997) (HIRRV): L, RNA-directed RNA polymerase L (Q77SJ8; by sequence model)
- Histophilus somni (strain 129Pt) (Haemophilus somnus): rpoA, DNA-directed RNA polymerase subunit alpha (Q0I137; by sequence model); rpoB, DNA-directed RNA polymerase subunit beta (Q0I5B7; by sequence model); rpoC, DNA-directed RNA polymerase subunit beta' (Q0I5B8; by sequence model); rpoZ, DNA-directed RNA polymerase subunit omega (Q0I5L9; by sequence model)
- Histophilus somni (strain 2336) (Haemophilus somnus): rpoZ, DNA-directed RNA polymerase subunit omega (B0URZ0; by sequence model); rpoB, DNA-directed RNA polymerase subunit beta (B0URZ6; by sequence model); rpoC, DNA-directed RNA polymerase subunit beta' (B0URZ7; by sequence model)
- Hordeum bulbosum (Bulbous barley) (Critesion bulbosum): rpoA, DNA-directed RNA polymerase subunit alpha (Q7H6J2; by sequence model)
- Hordeum jubatum (Foxtail barley) (Critesion jubatum): rpoA, DNA-directed RNA polymerase subunit alpha (Q7H6J1; by sequence model)
- Hordeum marinum (Seaside barley): rpoA, DNA-directed RNA polymerase subunit alpha (Q7H6J0; by sequence model)
- Hordeum vulgare (Barley): rpoB, DNA-directed RNA polymerase subunit beta (A1E9I1; by sequence model); rpoC1, DNA-directed RNA polymerase subunit beta' (A1E9I2; by sequence model); rpoC2, DNA-directed RNA polymerase subunit beta'' (A1E9I3; by sequence model); rpoA, DNA-directed RNA polymerase subunit alpha (P92392; by sequence model)
- Human astrovirus-1 (HAstV-1): ORF1, Non-structural polyprotein 1A (P0C6K4); ORF1, Non-structural polyprotein 1AB (Q67726; by sequence model)
- Human astrovirus-4 (HAstV-4): ORF1, Non-structural polyprotein 1AB (Q3ZN06; by sequence model); ORF1, Non-structural polyprotein 1A (Q3ZN07)
- Human astrovirus-5 (HAstV-5): ORF1, Non-structural polyprotein 1AB (Q4TWH8; by sequence model); ORF1, Non-structural polyprotein 1A (Q4TWH9)
- Human astrovirus-8 (HAstV-8): ORF1, Non-structural polyprotein 1AB (Q9IFX2; by sequence model); ORF1, Non-structural polyprotein 1A (Q9IFX3)
- Human coronavirus 229E (HCoV-229E): rep, Replicase polyprotein 1ab (P0C6X1; by sequence model)
- Human coronavirus HKU1 (isolate N1) (HCoV-HKU1): rep, Replicase polyprotein 1ab (P0C6X2)
- Human coronavirus HKU1 (isolate N2) (HCoV-HKU1): rep, Replicase polyprotein 1ab (P0C6X3)
- Human coronavirus HKU1 (isolate N5) (HCoV-HKU1): rep, Replicase polyprotein 1ab (P0C6X4)
- Human coronavirus NL63 (HCoV-NL63): rep, Replicase polyprotein 1ab (P0C6X5; by sequence model)
- Human coronavirus OC43 (HCoV-OC43): rep, Replicase polyprotein 1ab (P0C6X6; by sequence model)
- Human enterovirus 70 (strain J670/71) (EV70) (EV-70): Genome polyprotein (P32537; by sequence model)
- Human enterovirus 71 (EV71) (EV-71): Genome polyprotein (B9VUU3; by sequence model)
- Human enterovirus 71 (strain 7423/MS/87) (EV71) (EV-71): Genome polyprotein (Q66479; by sequence model)
- Human enterovirus 71 (strain USA/BrCr/1970) (EV71) (EV-71): Genome polyprotein (Q66478; by sequence model)
- Human enterovirus D68 (EV68) (EV-68): Genome polyprotein (Q68T42; by sequence model)
- Human hepatitis A virus genotype IA (isolate GBM) (HHAV) (Human hepatitis A virus (isolate Human/Germany/GBM/1976)): Genome polyprotein (Q67825; by similarity)
- Human hepatitis A virus genotype IA (isolate H2) (HHAV) (Human hepatitis A virus (isolate Human/China/H2/1982)): Genome polyprotein (A3FMB2; by similarity)
- Human hepatitis A virus genotype IA (isolate HAS-15) (HHAV) (Human hepatitis A virus (isolate Human/Arizona/HAS-15/1979)): Genome polyprotein (Q05794; by similarity)
- Human hepatitis A virus genotype IA (isolate LA) (HHAV) (Human hepatitis A virus (isolate Human/Northern California/LA/1974)): Genome polyprotein (P06441; by similarity)
- Human hepatitis A virus genotype IB (isolate MBB) (HHAV) (Human hepatitis A virus (isolate Human/Northern Africa/MBB/1978)): Genome polyprotein (P13901; by similarity)
- Human hepatitis A virus genotype IIA (isolate CF-53) (HHAV) (Human hepatitis A virus (isolate Human/France/CF-53/1979)): Genome polyprotein (Q5Y944; by similarity)
- Human hepatitis A virus genotype IIB (isolate SLF88) (HHAV) (Human hepatitis A virus (isolate Human/Sierra Leone/SLF88/1988)): Genome polyprotein (Q8V0N6; by similarity)
- Human hepatitis A virus genotype IIIA (isolate NOR-21) (HHAV) (Human hepatitis A virus (isolate Human/Norway/NOR-21/1998)): Genome polyprotein (Q9DWR1; by similarity)
- Human hepatitis A virus genotype IIIB (isolate HAJ85-1) (HHAV) (Human hepatitis A virus (isolate Human/Japan/HAJ85-1/1985)): Genome polyprotein (A5LGW7; by similarity)
- Human hepegivirus 1 (HHPgV-1) (Human pegivirus 2): Genome polyprotein (A0A0M4NCP8; by sequence model)
- Human klassevirus 1 (HKV-1): Genome polyprotein (C6KEF6; by sequence model)
- Human metapneumovirus (strain CAN97-83) (HMPV): L, RNA-directed RNA polymerase L (Q6WB93; by sequence model)
- Human parainfluenza 2 virus (strain Toshiba) (HPIV-2): L, RNA-directed RNA polymerase L (P26676; by sequence model)
- Human parainfluenza 3 virus (strain Wash/47885/57) (HPIV-3) (Human parainfluenza 3 virus (strain NIH 47885)): L, RNA-directed RNA polymerase L (P12577; by sequence model)
- Human parechovirus 1 (strain Harris) (HPeV-1) (Echovirus 22): Genome polyprotein (Q66578; by sequence model)
- Human parechovirus 2 (strain Williamson) (HPeV-2) (Echovirus 23): Genome polyprotein (O73556; by sequence model)
- Human parechovirus 5 (strain CT86-6760) (HPeV-5) (Echovirus 23): Genome polyprotein (Q9YID8; by sequence model)
- Human pegivirus 1 (HPgV-1) (Hepatitis GB virus C): Genome polyprotein (Q69431; by sequence model)
- Human picobirnavirus (strain Human/Thailand/Hy005102/-) (PBV): Segment-2, Potential RNA-dependent RNA polymerase (Q50LE4)
- Human respiratory syncytial virus: L, RNA-directed RNA polymerase L (Q9IWW8; by sequence model)
- Human respiratory syncytial virus B (strain B1): L, RNA-directed RNA polymerase L (O36635; by sequence model)
- Human rhinovirus 14 (HRV-14): Genome polyprotein (P03303; by sequence model)
- Human rhinovirus 16 (HRV-16): Genome polyprotein (Q82122; by sequence model)
- Human rhinovirus 1A (HRV-1A): Genome polyprotein (P23008; by sequence model)
- Human rhinovirus 1B (HRV-1B): Genome polyprotein (P12916; by sequence model)
- Human rhinovirus 2 (HRV-2): Genome polyprotein (P04936; by sequence model)
- Human rhinovirus 3 (HRV-3): Genome polyprotein (Q82081; by sequence model)
- Human rhinovirus A serotype 89 (strain 41467-Gallo) (HRV-89): Genome polyprotein (P07210; by sequence model)
- Human rhinovirus C (strain C15) (HRV-C15): Genome polyprotein (E5D8F2; by sequence model)
- Huperzia lucidula (Shining clubmoss) (Lycopodium lucidulum): rpoB, DNA-directed RNA polymerase subunit beta (Q5SCX8; by sequence model); rpoC1, DNA-directed RNA polymerase subunit beta' (Q5SCX9; by sequence model); rpoA, DNA-directed RNA polymerase subunit alpha (Q5SD25; by sequence model)
- Hydrogenobaculum sp. (strain Y04AAS1): rpoC, DNA-directed RNA polymerase subunit beta' (B4U738; by sequence model); rpoA, DNA-directed RNA polymerase subunit alpha (B4U772; by sequence model)
- Hydrogenovibrio crunogenus (strain DSM 25203 / XCL-2) (Thiomicrospira crunogena): rpoZ, DNA-directed RNA polymerase subunit omega (Q31DP2; by sequence model); rpoA, DNA-directed RNA polymerase subunit alpha (Q31IV8; by sequence model); rpoC, DNA-directed RNA polymerase subunit beta' (Q31IY8; by sequence model); rpoB, DNA-directed RNA polymerase subunit beta (Q31IY9; by sequence model)
- Hyperthermus butylicus (strain DSM 5456 / JCM 9403 / PLM1-5): rpo10, DNA-directed RNA polymerase subunit Rpo10 (A2BK83; by sequence model); rpo5, DNA-directed RNA polymerase subunit Rpo5 (A2BN32; by sequence model)
- Hyphomonas neptunium (strain ATCC 15444): rpoB, DNA-directed RNA polymerase subunit beta (Q0BYA7; by sequence model); rpoC, DNA-directed RNA polymerase subunit beta' (Q0BYA8; by sequence model); rpoA, DNA-directed RNA polymerase subunit alpha (Q0BYD8; by sequence model); rpoZ, DNA-directed RNA polymerase subunit omega (Q0C3U4; by sequence model)
- Idiomarina loihiensis (strain ATCC BAA-735 / DSM 15497 / L2-TR): rpoC, DNA-directed RNA polymerase subunit beta' (Q5QWA4; by sequence model); rpoB, DNA-directed RNA polymerase subunit beta (Q5QWA5; by sequence model); rpoA, DNA-directed RNA polymerase subunit alpha (Q5QXV8; by sequence model); rpoZ, DNA-directed RNA polymerase subunit omega (Q5QYI0; by sequence model)
- Ilheus virus (ILHV): Genome polyprotein (Q32ZD7; by sequence model)
- Illicium oligandrum (Star anise): rpoC2, DNA-directed RNA polymerase subunit beta'' (A6MMT4; by sequence model); rpoC1, DNA-directed RNA polymerase subunit beta' (A6MMT5; by sequence model); rpoB, DNA-directed RNA polymerase subunit beta (A6MMT6; by sequence model); rpoA, DNA-directed RNA polymerase subunit alpha (A6MMX6; by sequence model)
- Indian citrus ringspot virus (isolate Kinnow mandarin/India/K1/1996) (ICRSV): ORF1, RNA replication protein (Q918W3; by sequence model)
- Infectious hematopoietic necrosis virus (strain Oregon69) (IHNV): L, RNA-directed RNA polymerase L (Q82707; by sequence model)
- Infectious hematopoietic necrosis virus (strain WRAC) (IHNV): L, RNA-directed RNA polymerase L (Q82685; by sequence model)
- Infectious pancreatic necrosis virus (strain Jasper) (IPNV): VP1, RNA-directed RNA polymerase (P22173; by sequence model)
- Infectious pancreatic necrosis virus (strain Sp) (IPNV): VP1, RNA-directed RNA polymerase (P22174; by sequence model)
- Infectious salmon anemia virus (isolate Atlantic salmon/Norway/810/9/99) (ISAV): Segment-2, RNA-directed RNA polymerase catalytic subunit (Q8V3T6; by sequence model)
- Influenza A virus (strain A/Ann Arbor/6/1960 H2N2): PB1, RNA-directed RNA polymerase catalytic subunit (P21426; by sequence model)
- Influenza A virus (strain A/Beijing/11/1956 H1N1): PB1, RNA-directed RNA polymerase catalytic subunit (P16502; by sequence model)
- Influenza A virus (strain A/Beijing/39/1975 H3N2): PB1, RNA-directed RNA polymerase catalytic subunit (Q30NP3; by sequence model)
- Influenza A virus (strain A/Brazil/11/1978 H1N1): PB1, RNA-directed RNA polymerase catalytic subunit (A4GBY5; by sequence model)
- Influenza A virus (strain A/Brevig Mission/1/1918 H1N1) (Influenza A virus (strain A/South Carolina/1/1918 H1N1)): PB1, RNA-directed RNA polymerase catalytic subunit (Q3HM40; by sequence model)
- Influenza A virus (strain A/Camel/Mongolia/1982 H1N1): PB1, RNA-directed RNA polymerase catalytic subunit (P26144; by sequence model)
- Influenza A virus (strain A/Chicken/Hong Kong/220/1997 H5N1 genotype Gs/Gd): PB1, RNA-directed RNA polymerase catalytic subunit (O89749; by sequence model)
- Influenza A virus (strain A/Chicken/Hong Kong/31.2/2002 H5N1 genotype X1): PB1, RNA-directed RNA polymerase catalytic subunit (Q6DNS5; by sequence model)
- Influenza A virus (strain A/Chicken/Hong Kong/37.4/2002 H5N1 genotype X2): PB1, RNA-directed RNA polymerase catalytic subunit (Q6DNS4; by sequence model)
- Influenza A virus (strain A/Chicken/Hong Kong/715.5/2001 H5N1 genotype E): PB1, RNA-directed RNA polymerase catalytic subunit (Q809L9; by sequence model)
- Influenza A virus (strain A/Chicken/Hong Kong/96.1/2002 H5N1 genotype Y): PB1, RNA-directed RNA polymerase catalytic subunit (Q6J847; by sequence model)
- Influenza A virus (strain A/Chicken/Hong Kong/FY150/2001 H5N1 genotype D): PB1, RNA-directed RNA polymerase catalytic subunit (Q809M5; by sequence model)
- Influenza A virus (strain A/Chicken/Hong Kong/YU22/2002 H5N1 genotype Z): PB1, RNA-directed RNA polymerase catalytic subunit (Q6DNS2; by sequence model)
- Influenza A virus (strain A/Chicken/Hong Kong/YU562/2001 H5N1 genotype B): PB1, RNA-directed RNA polymerase catalytic subunit (Q809M7; by sequence model)
- Influenza A virus (strain A/Chicken/Pennsylvania/1/1983 H5N2): PB1, RNA-directed RNA polymerase catalytic subunit (Q0A2H9; by sequence model)
- Influenza A virus (strain A/Chicken/Pennsylvania/1370/1983 H5N2): PB1, RNA-directed RNA polymerase catalytic subunit (Q0A2D0; by sequence model)
- Influenza A virus (strain A/Chicken/Scotland/1959 H5N1): PB1, RNA-directed RNA polymerase catalytic subunit (Q0A2G8; by sequence model)
- Influenza A virus (strain A/Chicken/Shantou/4231/2003 H5N1 genotype V): PB1, RNA-directed RNA polymerase catalytic subunit (Q6DNQ5; by sequence model)
- Influenza A virus (strain A/Chicken/Victoria/1/1985 H7N7): PB1, RNA-directed RNA polymerase catalytic subunit (Q0A2Q6; by sequence model)
- Influenza A virus (strain A/Chile/1/1983 H1N1): PB1, RNA-directed RNA polymerase catalytic subunit (A4GCI3; by sequence model)
- Influenza A virus (strain A/China:Nanchang/11/1996 H1N1): PB1, RNA-directed RNA polymerase catalytic subunit (Q07FH7; by sequence model)
- Influenza A virus (strain A/Duck/Czechoslovakia/1956 H4N6): PB1, RNA-directed RNA polymerase catalytic subunit (Q20P14; by sequence model)
- Influenza A virus (strain A/Duck/England/1/1956 H11N6): PB1, RNA-directed RNA polymerase catalytic subunit (Q0A429; by sequence model)
- Influenza A virus (strain A/Duck/Germany/1949 H10N7): PB1, RNA-directed RNA polymerase catalytic subunit (Q0A440; by sequence model)
- Influenza A virus (strain A/Duck/Hokkaido/8/1980 H3N8): PB1, RNA-directed RNA polymerase catalytic subunit (Q08II5; by sequence model)
- Influenza A virus (strain A/Duck/Hong Kong/2986.1/2000 H5N1 genotype C): PB1, RNA-directed RNA polymerase catalytic subunit (Q8QPH4; by sequence model)
- Influenza A virus (strain A/Dunedin/4/1973 H3N2): PB1, RNA-directed RNA polymerase catalytic subunit (P26118; by sequence model)
- Influenza A virus (strain A/England/878/1969 H3N2): PB1, RNA-directed RNA polymerase catalytic subunit (Q6XT06; by sequence model)
- Influenza A virus (strain A/Equine/London/1416/1973 H7N7): PB1, RNA-directed RNA polymerase catalytic subunit (P16504; by sequence model)
- Influenza A virus (strain A/Equine/Tennessee/5/1986 H3N8): PB1, RNA-directed RNA polymerase catalytic subunit (P16505; by sequence model)
- Influenza A virus (strain A/Fort Monmouth/1/1947 H1N1): PB1, RNA-directed RNA polymerase catalytic subunit (Q82571; by sequence model)
- Influenza A virus (strain A/Goose/Guangdong/1/1996 H5N1 genotype Gs/Gd): PB1, RNA-directed RNA polymerase catalytic subunit (Q9Q0V0; by sequence model)
- Influenza A virus (strain A/Goose/Guangxi/345/2005 H5N1 genotype G): PB1, RNA-directed RNA polymerase catalytic subunit (Q2LFH3; by sequence model)
- Influenza A virus (strain A/Grey teal/Australia/2/1979 H4N4): PB1, RNA-directed RNA polymerase catalytic subunit (Q20PL6; by sequence model)
- Influenza A virus (strain A/Guinea fowl/Hong Kong/38/2002 H5N1 genotype X0): PB1, RNA-directed RNA polymerase catalytic subunit (Q6DNS6; by sequence model)
- Influenza A virus (strain A/Gull/Maryland/704/1977 H13N6): PB1, RNA-directed RNA polymerase catalytic subunit (P16503; by sequence model)
- Influenza A virus (strain A/Gull/Minnesota/945/1980 H13N6): PB1, RNA-directed RNA polymerase catalytic subunit (Q20NV3; by sequence model)
- Influenza A virus (strain A/Henry/1936 H1N1): PB1, RNA-directed RNA polymerase catalytic subunit (A4GCJ4; by sequence model)
- Influenza A virus (strain A/Hickox/1940 H1N1): PB1, RNA-directed RNA polymerase catalytic subunit (Q0HD52; by sequence model)
- Influenza A virus (strain A/Hong Kong/1/1968 H3N2): PB1, RNA-directed RNA polymerase catalytic subunit (Q910D6; by sequence model)
- Influenza A virus (strain A/Hong Kong/156/1997 H5N1 genotype Gs/Gd): PB1, RNA-directed RNA polymerase catalytic subunit (Q9WLS3; by sequence model)
- Influenza A virus (strain A/Hong Kong/212/2003 H5N1 genotype Z+): PB1, RNA-directed RNA polymerase catalytic subunit (Q6J856; by sequence model)
- Influenza A virus (strain A/Hong Kong/5/1983 H3N2): PB1, RNA-directed RNA polymerase catalytic subunit (Q38SQ0; by sequence model)
- Influenza A virus (strain A/India/6263/1980 H1N1): PB1, RNA-directed RNA polymerase catalytic subunit (A4GCK5; by sequence model)
- Influenza A virus (strain A/Japan/305/1957 H2N2): PB1, RNA-directed RNA polymerase catalytic subunit (Q1K9Q5; by sequence model)
- Influenza A virus (strain A/Kiev/59/1979 H1N1): PB1, RNA-directed RNA polymerase catalytic subunit (P18882; by sequence model)
- Influenza A virus (strain A/Kitakyushu/159/1993 H3N2): PB1, RNA-directed RNA polymerase catalytic subunit (O91741; by sequence model)
- Influenza A virus (strain A/Korea/426/1968 H2N2): PB1, RNA-directed RNA polymerase catalytic subunit (P16506; by sequence model)
- Influenza A virus (strain A/Leningrad/134/17/1957 H2N2): PB1, RNA-directed RNA polymerase catalytic subunit (P26120; by sequence model)
- Influenza A virus (strain A/Leningrad/134/1957 H2N2): PB1, RNA-directed RNA polymerase catalytic subunit (P26119; by sequence model)
- Influenza A virus (strain A/Leningrad/134/47/1957 H2N2): PB1, RNA-directed RNA polymerase catalytic subunit (P26121; by sequence model)
- Influenza A virus (strain A/Malaysia:Malaya/302/1954 H1N1): PB1, RNA-directed RNA polymerase catalytic subunit (A4K151; by sequence model)
- Influenza A virus (strain A/Mallard/New York/6750/1978 H2N2): PB1, RNA-directed RNA polymerase catalytic subunit (P16508; by sequence model)
- Influenza A virus (strain A/Memphis/1/1971 H3N2): PB1, RNA-directed RNA polymerase catalytic subunit (Q3YPY7; by sequence model)
- Influenza A virus (strain A/Memphis/101/1972 H3N2): PB1, RNA-directed RNA polymerase catalytic subunit (Q2ICQ2; by sequence model)
- Influenza A virus (strain A/Memphis/102/1972 H3N2): PB1, RNA-directed RNA polymerase catalytic subunit (Q463W7; by sequence model)
- Influenza A virus (strain A/Memphis/110/1976 H3N2): PB1, RNA-directed RNA polymerase catalytic subunit (Q2RF98; by sequence model)
- Influenza A virus (strain A/Memphis/18/1978 H3N2): PB1, RNA-directed RNA polymerase catalytic subunit (Q2VNC5; by sequence model)
- Influenza A virus (strain A/Memphis/2/1978 H3N2): PB1, RNA-directed RNA polymerase catalytic subunit (Q2VNE5; by sequence model)
- Influenza A virus (strain A/Memphis/4/1980 H3N2): PB1, RNA-directed RNA polymerase catalytic subunit (Q2RCG8; by sequence model)
- Influenza A virus (strain A/Memphis/8/1988 H3N2): PB1, RNA-directed RNA polymerase catalytic subunit (P16507; by sequence model)
- Influenza A virus (strain A/New Zealand:South Canterbury/35/2000 H1N1): PB1, RNA-directed RNA polymerase catalytic subunit (Q289L9; by sequence model)
- Influenza A virus (strain A/Northern Territory/60/1968 H3N2) (Influenza A virus (strain NT60)) (Influenza A virus (strain A/NT/60/1968 H3N2)): PB1, RNA-directed RNA polymerase catalytic subunit (P03432; by sequence model)
- Influenza A virus (strain A/Port Chalmers/1/1973 H3N2): PB1, RNA-directed RNA polymerase catalytic subunit (Q1PUD1; by sequence model)
- Influenza A virus (strain A/Puerto Rico/8/1934 H1N1): PB1, RNA-directed RNA polymerase catalytic subunit (P03431; by sequence model)
- Influenza A virus (strain A/Qu/7/1970 H3N2): PB1, RNA-directed RNA polymerase catalytic subunit (Q6XT02; by sequence model)
- Influenza A virus (strain A/Russia:St.Petersburg/8/2006 H1N1): PB1, RNA-directed RNA polymerase catalytic subunit (B4URE4; by sequence model)
- Influenza A virus (strain A/Seal/Massachusetts/1/1980 H7N7): PB1, RNA-directed RNA polymerase catalytic subunit (Q2VC92; by sequence model)
- Influenza A virus (strain A/Silky Chicken/Hong Kong/SF189/2001 H5N1 genotype A): PB1, RNA-directed RNA polymerase catalytic subunit (Q809M3; by sequence model)
- Influenza A virus (strain A/Silky Chicken/Hong Kong/YU100/2002 H5N1 genotype X3): PB1, RNA-directed RNA polymerase catalytic subunit (Q6DNS3; by sequence model)
- Influenza A virus (strain A/Singapore/1/1957 H2N2): PB1, RNA-directed RNA polymerase catalytic subunit (P16511; by sequence model)
- Influenza A virus (strain A/Swine/Colorado/1/1977 H3N2): PB1, RNA-directed RNA polymerase catalytic subunit (Q9EA41; by sequence model)
- Influenza A virus (strain A/Swine/Hong Kong/126/1982 H3N2): PB1, RNA-directed RNA polymerase catalytic subunit (P16509; by sequence model)
- Influenza A virus (strain A/Swine/Ontario/2/1981 H1N1): PB1, RNA-directed RNA polymerase catalytic subunit (P16510; by sequence model)
- Influenza A virus (strain A/Swine/Tennessee/26/1977 H1N1): PB1, RNA-directed RNA polymerase catalytic subunit (P16512; by sequence model)
- Influenza A virus (strain A/Swine/Wisconsin/1/1961 H1N1): PB1, RNA-directed RNA polymerase catalytic subunit (B3EUR4; by sequence model)
- Influenza A virus (strain A/Swine/Wisconsin/1/1967 H1N1): PB1, RNA-directed RNA polymerase catalytic subunit (A8C8X1; by sequence model)
- Influenza A virus (strain A/Teal/China/2978.1/2002 H5N1 genotype W): PB1, RNA-directed RNA polymerase catalytic subunit (Q6DNQ9; by sequence model)
- Influenza A virus (strain A/Tokyo/3/1967 H2N2): PB1, RNA-directed RNA polymerase catalytic subunit (Q6XU19; by sequence model)
- Influenza A virus (strain A/Turkey/Ireland/1378/1983 H5N8): PB1, RNA-directed RNA polymerase catalytic subunit (Q0A2F7; by sequence model)
- Influenza A virus (strain A/Turkey/Minnesota/501/1978 H6N8): PB1, RNA-directed RNA polymerase catalytic subunit (Q0A3Q1; by sequence model)
- Influenza A virus (strain A/Turkey/Minnesota/833/1980 H4N2): PB1, RNA-directed RNA polymerase catalytic subunit (P16513; by sequence model)
- Influenza A virus (strain A/Turkey/Ontario/6118/1968 H8N4): PB1, RNA-directed RNA polymerase catalytic subunit (Q0A461; by sequence model)
- Influenza A virus (strain A/Turkey/Ontario/7732/1966 H5N9): PB1, RNA-directed RNA polymerase catalytic subunit (Q0A2D9; by sequence model)
- Influenza A virus (strain A/Turkey/Wisconsin/1/1966 H9N2): PB1, RNA-directed RNA polymerase catalytic subunit (Q0A451; by sequence model)
- Influenza A virus (strain A/USA:Albany/12/1951 H1N1): PB1, RNA-directed RNA polymerase catalytic subunit (A4U7B4; by sequence model)
- Influenza A virus (strain A/USA:Huston/AA/1945 H1N1): PB1, RNA-directed RNA polymerase catalytic subunit (A4U6W0; by sequence model)
- Influenza A virus (strain A/USA:Iowa/1943 H1N1): PB1, RNA-directed RNA polymerase catalytic subunit (A4GCL6; by sequence model)
- Influenza A virus (strain A/USA:Memphis/10/1996 H1N1): PB1, RNA-directed RNA polymerase catalytic subunit (A3DRP8; by sequence model)
- Influenza A virus (strain A/USA:Phila/1935 H1N1): PB1, RNA-directed RNA polymerase catalytic subunit (A4GCM7; by sequence model)
- Influenza A virus (strain A/USA:Texas/UR06-0195/2007 H1N1): PB1, RNA-directed RNA polymerase catalytic subunit (A8C8K2; by sequence model)
- Influenza A virus (strain A/USSR/90/1977 H1N1): PB1, RNA-directed RNA polymerase catalytic subunit (Q1WP01; by sequence model)
- Influenza A virus (strain A/Udorn/307/1972 H3N2): PB1, RNA-directed RNA polymerase catalytic subunit (Q1K9E3; by sequence model)
- Influenza A virus (strain A/Victoria/3/1975 H3N2): PB1, RNA-directed RNA polymerase catalytic subunit (P31341; by sequence model)
- Influenza A virus (strain A/Wilson-Smith/1933 H1N1) (Influenza A virus (strain A/WS/1933 H1N1)): PB1, RNA-directed RNA polymerase catalytic subunit (P03430; by sequence model)
- Influenza A virus (strain A/Wisconsin/3523/1988 H1N1): PB1, RNA-directed RNA polymerase catalytic subunit (P16514; by sequence model)
- Influenza A virus (strain A/X-31 H3N2): PB1, RNA-directed RNA polymerase catalytic subunit (Q9IQ46; by sequence model)
- Influenza B virus (strain B/Ann Arbor/1/1966 [cold-adapted]): PB1, RNA-directed RNA polymerase catalytic subunit (P13871; by sequence model)
- Influenza B virus (strain B/Ann Arbor/1/1966 [wild-type]): PB1, RNA-directed RNA polymerase catalytic subunit (P13872; by sequence model)
- Influenza B virus (strain B/Lee/1940): PB1, RNA-directed RNA polymerase catalytic subunit (P07832; by sequence model)
- Influenza B virus (strain B/Panama/45/1990): PB1, RNA-directed RNA polymerase catalytic subunit (O36430; by sequence model)
- Influenza C virus (strain C/Ann Arbor/1/1950): PB1, RNA-directed RNA polymerase catalytic subunit (Q6I7C3; by sequence model)
- Influenza C virus (strain C/JJ/1950): PB1, RNA-directed RNA polymerase catalytic subunit (P19703; by sequence model)
- Influenza C virus (strain C/Johannesburg/1/1966): PB1, RNA-directed RNA polymerase catalytic subunit (Q9IMP4; by sequence model)
- Invertebrate iridescent virus 3 (IIV-3) (Mosquito iridescent virus): IIV3-090L, Probable DNA-directed RNA polymerase II subunit RPB1 homolog (Q196X0); IIV3-009R, Probable DNA-directed RNA polymerase II subunit RPB2 homolog (Q197F1)
- Invertebrate iridescent virus 6 (IIV-6) (Chilo iridescent virus): IIV6-176R, Probable DNA-directed RNA polymerase II subunit RPB1 homolog (O55766); IIV6-428L, Probable DNA-directed RNA polymerase II subunit RPB2 homolog (Q91F97); IIV6-343L, Probable DNA-directed RNA polymerase subunit 343L (Q91FI1)
- Ipomoea purpurea (Common morning glory) (Pharbitis purpurea): rpoC2, DNA-directed RNA polymerase subunit beta'' (A7Y3B4; by sequence model); rpoC1, DNA-directed RNA polymerase subunit beta' (A7Y3B6; by sequence model); rpoB, DNA-directed RNA polymerase subunit beta (A7Y3B9; by sequence model); rpoA, DNA-directed RNA polymerase subunit alpha (A7Y3I1; by sequence model)
- Ippy mammarenavirus (isolate Rat/Central African Republic/Dak An B 188 d/1970) (IPPYV): L, RNA-directed RNA polymerase L (Q27YE1; by sequence model)
- Isfahan virus (ISFV): L, RNA-directed RNA polymerase L (Q5K2K3; by sequence model)
- Jannaschia sp. (strain CCS1): rpoA, DNA-directed RNA polymerase subunit alpha (Q28US8; by sequence model); rpoC, DNA-directed RNA polymerase subunit beta' (Q28UX6; by sequence model); rpoB, DNA-directed RNA polymerase subunit beta (Q28UX7; by sequence model); rpoZ, DNA-directed RNA polymerase subunit omega (Q28V32; by sequence model)
- Janthinobacterium sp. (strain Marseille) (Minibacterium massiliensis): rpoZ, DNA-directed RNA polymerase subunit omega (A6SXM0; by sequence model); rpoA, DNA-directed RNA polymerase subunit alpha (A6T3H8; by sequence model); rpoC, DNA-directed RNA polymerase subunit beta' (A6T3L2; by sequence model); rpoB, DNA-directed RNA polymerase subunit beta (A6T3L3; by sequence model)
- Japanese encephalitis virus (strain Jaoars982) (JEV): Genome polyprotein (P32886; by sequence model)
- Japanese encephalitis virus (strain M28) (JEV): Genome polyprotein (G3FEX6; by sequence model)
- Japanese encephalitis virus (strain SA(v)) (JEV): Genome polyprotein (P19110; by sequence model)
- Japanese encephalitis virus (strain SA-14) (JEV): Genome polyprotein (P27395; by sequence model)
- Jasminum nudiflorum (Winter jasmine): rpoA, DNA-directed RNA polymerase subunit alpha (Q06RA0; by sequence model); rpoB, DNA-directed RNA polymerase subunit beta (Q06RD9; by sequence model); rpoC1, DNA-directed RNA polymerase subunit beta' (Q06RE0; by sequence model); rpoC2, DNA-directed RNA polymerase subunit beta'' (Q06RE1; by sequence model)
- Junin mammarenavirus (JUNV) (Junn mammarenavirus): L, RNA-directed RNA polymerase L (Q6XQI4; by sequence model)
- Karelsulcia muelleri (strain GWSS) (Sulcia muelleri): rpoC, DNA-directed RNA polymerase subunit beta' (A8Z5T2; by sequence model); rpoB, DNA-directed RNA polymerase subunit beta (A8Z5T3; by sequence model)
- Kennedya yellow mosaic virus (strain Jervis bay) (KYMV): Non-structural replication polyprotein (P36304; by sequence model)
- Kineococcus radiotolerans (strain ATCC BAA-149 / DSM 14245 / SRS30216): rpoB, DNA-directed RNA polymerase subunit beta (A6W5T0; by sequence model); rpoC, DNA-directed RNA polymerase subunit beta' (A6W5T1; by sequence model); rpoA, DNA-directed RNA polymerase subunit alpha (A6W5W5; by sequence model); rpoZ, DNA-directed RNA polymerase subunit omega (A6WCB6; by sequence model)
- Klebsiella pneumoniae subsp. pneumoniae (strain ATCC 700721 / MGH 78578): rpoA, DNA-directed RNA polymerase subunit alpha (A6TEU8; by sequence model); rpoZ, DNA-directed RNA polymerase subunit omega (A6TFP8; by sequence model); rpoB, DNA-directed RNA polymerase subunit beta (A6TGP0; by sequence model); rpoC, DNA-directed RNA polymerase subunit beta' (A6TGP1; by sequence model)
- Klebsiella variicola (strain 342) (Klebsiella pneumoniae): rpoZ, DNA-directed RNA polymerase subunit omega (B5XTE8; by sequence model); rpoB, DNA-directed RNA polymerase subunit beta (B5XYF5; by sequence model)
- Kluyveromyces lactis (strain ATCC 8585 / CBS 2359 / DSM 70799 / NBRC 1267 / NRRL Y-1140 / WM37) (Yeast) (Candida sphaerica): Probable DNA-directed RNA polymerase (P05472)
- Kocuria rhizophila (strain ATCC 9341 / DSM 348 / NBRC 103217 / DC2201): rpoC, DNA-directed RNA polymerase subunit beta' (B2GIK0; by sequence model)
- Kokobera virus (KOKV): Genome polyprotein (Q32ZD5; by sequence model)
- Korarchaeum cryptofilum (strain OPF8): rpo11, DNA-directed RNA polymerase subunit Rpo11 (B1L7Q7; by sequence model)
- Koribacter versatilis (strain Ellin345): rpoB, DNA-directed RNA polymerase subunit beta (Q1IHH4; by sequence model); rpoC, DNA-directed RNA polymerase subunit beta' (Q1IHH5; by sequence model); rpoA, DNA-directed RNA polymerase subunit alpha (Q1IS93; by sequence model)
- Kosmotoga olearia (strain ATCC BAA-1733 / DSM 21960 / TBF 19.5.1): rpoB, DNA-directed RNA polymerase subunit beta (C5CGD9; by sequence model); rpoZ, DNA-directed RNA polymerase subunit omega (C5CGE8; by sequence model)
- Kunjin virus (strain MRM61C): Genome polyprotein (P14335; by sequence model)
- Kyasanur forest disease virus (KFDV): Genome polyprotein (D7RF80; by sequence model)
- Lachnoclostridium phytofermentans (strain ATCC 700394 / DSM 18823 / ISDg) (Clostridium phytofermentans): rpoC, DNA-directed RNA polymerase subunit beta' (A9KJL3; by sequence model); rpoZ, DNA-directed RNA polymerase subunit omega (A9KPG3; by sequence model)
- Lactate dehydrogenase elevating virus (strain C) (LDV): rep, Replicase polyprotein 1ab (Q06502; by sequence model)
- Lactate dehydrogenase elevating virus (strain Plagemann) (LDV): rep, Replicase polyprotein 1ab (Q83017; by sequence model)
- Lacticaseibacillus casei (strain BL23) (Lactobacillus casei): rpoA, DNA-directed RNA polymerase subunit alpha (B3WAJ2; by sequence model); rpoC, DNA-directed RNA polymerase subunit beta' (B3WAM7; by sequence model); rpoB, DNA-directed RNA polymerase subunit beta (B3WAM8; by sequence model); rpoY, DNA-directed RNA polymerase subunit epsilon (B3WE10; by sequence model); rpoZ, DNA-directed RNA polymerase subunit omega (B3WEX2; by sequence model)
- Lacticaseibacillus paracasei (strain ATCC 334 / BCRC 17002 / CCUG 31169 / CIP 107868 / KCTC 3260 / NRRL B-441) (Lactobacillus paracasei): rpoB, DNA-directed RNA polymerase subunit beta (Q034X0; by sequence model); rpoC, DNA-directed RNA polymerase subunit beta' (Q034X1; by sequence model); rpoA, DNA-directed RNA polymerase subunit alpha (Q035A9; by sequence model); rpoZ, DNA-directed RNA polymerase subunit omega (Q038H0; by sequence model); rpoY, DNA-directed RNA polymerase subunit epsilon (Q039P0; by sequence model)
- Lactiplantibacillus plantarum (strain ATCC BAA-793 / NCIMB 8826 / WCFS1) (Lactobacillus plantarum): rpoY, DNA-directed RNA polymerase subunit epsilon (Q88VB0; by sequence model); rpoZ, DNA-directed RNA polymerase subunit omega (Q88WL6; by sequence model); rpoA, DNA-directed RNA polymerase subunit alpha (Q88XW0; by sequence model); rpoC, DNA-directed RNA polymerase subunit beta' (Q88XZ2; by sequence model); rpoB, DNA-directed RNA polymerase subunit beta (Q88XZ3; by sequence model)
- Lactobacillus acidophilus (strain ATCC 700396 / NCK56 / N2 / NCFM): rpoZ, DNA-directed RNA polymerase subunit omega (Q5FJH3; by sequence model); rpoY, DNA-directed RNA polymerase subunit epsilon (Q5FKT3; by sequence model); rpoA, DNA-directed RNA polymerase subunit alpha (Q5FM65; by sequence model); rpoC, DNA-directed RNA polymerase subunit beta' (Q5FM96; by sequence model); rpoB, DNA-directed RNA polymerase subunit beta (Q5FM97; by sequence model)
- Lactobacillus delbrueckii subsp. bulgaricus (strain ATCC 11842 / DSM 20081 / BCRC 10696 / JCM 1002 / NBRC 13953 / NCIMB 11778 / NCTC 12712 / WDCM 00102 / Lb 14): rpoZ, DNA-directed RNA polymerase subunit omega (Q1G9H9; by sequence model); rpoY, DNA-directed RNA polymerase subunit epsilon (Q1GAR5; by sequence model); rpoA, DNA-directed RNA polymerase subunit alpha (Q1GBJ2; by sequence model); rpoC, DNA-directed RNA polymerase subunit beta' (Q1GBM4; by sequence model); rpoB, DNA-directed RNA polymerase subunit beta (Q1GBM5; by sequence model)
- Lactobacillus delbrueckii subsp. bulgaricus (strain ATCC BAA-365 / Lb-18): rpoZ, DNA-directed RNA polymerase subunit omega (Q049N8; by sequence model); rpoY, DNA-directed RNA polymerase subunit epsilon (Q04B52; by sequence model); rpoA, DNA-directed RNA polymerase subunit alpha (Q04BY9; by sequence model); rpoC, DNA-directed RNA polymerase subunit beta' (Q04C21; by sequence model); rpoB, DNA-directed RNA polymerase subunit beta (Q04C22; by sequence model)
